Pathway: glycine biosynthesis
Organism: Bacillus mycoides (strain KBAB4) (Bacillus weihenstephanensis)

Class: Amino-acid biosynthesis

Sub-pathway: glycine from L-serine
Step 1 of 1: Serine hydroxymethyltransferase, gene glyA (BcerKBAB4_5114), UniProt A9VSB4, EC 2.1.2.1
  (6R)-5,10-methylene-5,6,7,8-tetrahydrofolate + glycine + H2O = (6S)-5,6,7,8-tetrahydrofolate + L-serine [RHEA:15481]
  Cofactors: pyridoxal 5'-phosphate
  Location: Cytoplasm
  Function: Catalyzes the reversible interconversion of serine and glycine with tetrahydrofolate (THF) serving as the one-carbon carrier. This reaction serves as the major source of one-carbon groups required for the biosynthesis of purines, thymidylate, methionine, and other important biomolecules. Also exhibits THF-independent aldolase activity toward beta-hydroxyamino acids, producing glycine and aldehydes, via a retro-aldol mechanism.
  Evidence for the pathway: by sequence model
